# ATP-binding cassette, subfamily G (WHITE), member 3
KEGG ortholog K05682
Symbol: ABCG3, Mxr2, Abcp2

[Pathways]
- ABC transporters (map02010)

[Genes in model organisms]
- Mus musculus (house mouse): Abcg3
- Rattus norvegicus (rat): Abcg3l1, Abcg3l3, Abcg3
